Curated chemical-gene interactions, Comparative Toxicogenomics Database
Organism: Caenorhabditis elegans

Interactions in context:
- SDHB-1 gene mutant form results in increased abundance of the compound (PMID 19233206)

Effects on cell and tissue processes:
- [Allura Red AC Dye affects detection of oxidative stress] which results in increased abundance of the compound (PMID 37254351)
- [azo rubin S affects detection of oxidative stress] which results in increased abundance of the compound (PMID 37254351)
- [quinoline yellow affects detection of oxidative stress] which results in increased abundance of the compound (PMID 37254351)
- [Tartrazine affects detection of oxidative stress] which results in increased abundance of the compound (PMID 37254351)

Compound: Superoxides (MeSH D013481)
